# T-box(Ile) regulon

Organism: Herpetosiphon aurantiacus ATCC 23779
Source: RegPrecise 3
Regulator type: RNA regulatory element
Size: 1 genes in 1 operons
Method: comparative genomics reconstruction; positions are relative to the first gene's start codon

Regulated operons:
Operon ileS
  Element: GTCACAGGCGTTGAC... at -302 (score 92.8)
  ileS (Haur_2971): Isoleucyl-tRNA synthetase (EC 6.1.1.5)

Biological process: Amino acid metabolism
Effector: Ile-tRNA
Regulator family: RF00230
Regulog: T-box(Ile) - Chloroflexia
